Relations of Homo sapiens APBA3 in Comparative Toxicogenomics Database, through Pathway Commons

APBA3 is affected by 2-methylcholine [PMID 21179406]; 5-aza-2'-deoxycytidine [PMID 23300844]; N(alpha)-methyl-L-tryptophan [PMID 31054353]; aflatoxin B1 [PMID 27153756]; all-trans-retinoic acid [PMID 17045167]; aristolochic acid A [PMID 33212167]; atrazine [PMID 22378314, 25929836]; caffeine [PMID 35688186]; cisplatin [PMID 23300844]; coumarin [PMID 35688186]; cyclosporin A [PMID 20106945, 25562108]; doxorubicin [PMID 29803840]; ethyl methanesulfonate [PMID 23649840]; folic acid [PMID 21867686]; methyl methanesulfonate [PMID 23649840]; phenobarbital [PMID 19159669]; quercetin [PMID 21632981]; tamoxifen [PMID 15590111]; zoledronic acid [PMID 20977926].